GFAP: innate immunity interactions
Curated in InnateDB. Organism: Homo sapiens.

APP physically associates with GFAP (physical association). protein array, PMID 21832049